Ret (ret proto-oncogene)
Mus musculus, PhosphoSitePlus kinase-substrate dataset

Notation: residue and position, then seven residues on each side, with modifiable residues in lower case

Substrates (1):
- Ret (ret proto-oncogene): Y1016 MMVKSRDyLDLAAST (in vivo); Y1063 TWIENKLyGMSDPNW (in vivo)
